hsa-miR-3922-5p
Mus musculus, miRTarBase

Content: experimentally tested microRNA to target interactions; genes are those of the organism named

Weak evidence from HITS-CLIP聽, PMID 24038734 (1):
Txlna
